Pathway figure: A role for polyamine regulators in ESC self-renewal
Paper: A role for polyamine regulators in ESC self-renewal. Tianyun Zhao, et al. Cell Cycle. 2012 Dec 15;11(24):4517-4523. PMC3562295
Possible Homo sapiens genes, matched automatically to the figure's text: SAT1, EIF5A

Caption: Figure 1. Overview of the polyamine pathway. AMD1 promotes the conversion of AdoMet to dcAdoMet, and the ratio and levels of these feed into three major downstream pathways: high dcAdoMet results in high spermine and spermidine levels, both of which are implicated in regulation of gene expression and protein function. High spermidine levels result in increased levels of hypusinated EIF5A, which can influence translation, growth and proliferation. AdoMet is the methyl donor for DNA methyltransferases in the cell, and high dcAdoMet functions to inhibit methytransferase activity. Methylation impacts on gene expression control at the RNA and DNA levels and the activity of proteins and phospholipids. ODC1 functions to decarboxylate ornithine to produce putrescine, which is required for the synthesis of spermidine and spermine. Abbreviations: SPMS, spermine synthase; SPDS, spermidine synthase; SSAT, spermidine/spermine N1-acetyltransferase.
